# Myocardial Infarction
Organism: Homo sapiens
Source: DisGeNet, disease

Members (85):
- ACE, ACTA2, ADORA1, ADORA3, AGT, APOE, ATM, BAX, BCL2, BCL2L1, BECN1, BRAP, CASP3, CAT, CKB, CKM, CREB1, CREM, DAB2IP, DDIT3, DGKZ, EPO, ESR1, F13A1, F2, F5, F7, GATA4, GCLC, GCLM, GGT1, GSK3B, HMGB1, HP, HSD11B2, HSPA5, ICAM1, IFNA2, IL10, IL1B, IL1RN, IL6, ITGB3, KIF6, KLK1, LDHA, LGALS2, LRP8, LTA, MIA3
- MMP2, MMP9, MYH7, NOS2, NOS3, NPPA, NR3C2, NRIP1, OLR1, P2RY12, PAPPA, PDE3A, PHACTR1, PLAT, PLAU, PLN, PPARGC1A, PRKCE, PSMA6, REN, S100B, SELL, SH2B3, SOD1, SOD2, TGFB1, THBD, TIMP2, TM6SF2, TNF, TNFRSF12A, TNFSF4, TNNI3, VDAC1, WDR12